SynGO synapse annotation of Nrxn1
GO-CAM causal activity model. Organism: Mus musculus.
Rationale: Note: Fig.1 shows pre- and postsynaptic localization of Nrxn1; neurexin 1 beta, but uses a pan-neurexin antibody that does not distinguish neurexin paralogs. Fig.2: "As observed with the pan-neurexin antibodies, also the tagged NRX1β4(+) protein was detected in axons (Fig. 2D) and dendrites (Fig. 2E). At the cell surface, we observed strongest immunoreactivity at the plasma membrane of axons (51 ± 4 and 55 ± 6% of particles in cortex and hippocampal formation, respectively), followed by the plasma membrane of dendrites (11 ± 2 and 17 ± 3%, respectively) (Table 1). At some synapses, prominent labeling was observed in presynaptic or postsynaptic compartments, directly at the active zone and postsynaptic density (Fig. 2E)" - Based on the known transmembrane topology of the protein, the "integral component of ... membrane" term was chosen.. Experimental description: - The species of overexpressed neurexin 1 beta protein isnot stated in the paper. Authors were contacted (dd. 2/3/2018, [e-mail address]).. Answer was: "Hi Pim the transgenic mice expressed a mouse Nrx1beta isoform Best, Peter"
Gene products: Nrxn1

Annotated activities:
1. activity of Nrxn1 [PMID 17360903]
   occurs in: presynaptic active zone membrane (part of glutamatergic synapse (part of hippocampal formation)) [PMID 17360903]

2. activity of Nrxn1 [PMID 17360903]
   occurs in: presynaptic active zone membrane (part of glutamatergic synapse (part of neocortex)) [PMID 17360903]